Organism: Haemophilus ducreyi (strain 35000HP / ATCC 700724)

Member: Lipoprotein signal peptidase, gene lspA (HD_0063), UniProt Q7VPK5, EC 3.4.23.36
  Release of signal peptides from bacterial membrane prolipoproteins. Hydrolyzes -Xaa-Yaa-Zaa-|-(S,diacylglyceryl)Cys-, in which Xaa is hydrophobic (preferably Leu), and Yaa (Ala or Ser) and Zaa (Gly or Ala) have small, neutral side chains.
  Location: Cell inner membrane; Multi-pass membrane protein
  Function: This protein specifically catalyzes the removal of signal peptides from prolipoproteins.
  Evidence for the pathway: by sequence model

Pathway: lipoprotein biosynthesis (signal peptide cleavage) (protein modification) in Haemophilus ducreyi (strain 35000HP / ATCC 700724).
